MNXR130084: lactoylglutathione lyase

Reaction: Homoglutathione-phenylglyoxal hemithioacetal = S-Mandelylhomoglutathione
Not balanced or not checked.
Compounds:
- Homoglutathione-phenylglyoxal hemithioacetal (MNXM167938; sabiorkM:25898)
- S-Mandelylhomoglutathione (MNXM169073; sabiorkM:25904)
EC numbers: 4.4.1.5 (lactoylglutathione lyase)

The same reaction in each source database:
- SABIO-RK 10832: Homoglutathione-phenylglyoxal hemithioacetal = S-Mandelylhomoglutathione
